EC 1.13.12.20: noranthrone monooxygenase (BRENDA)
Reaction: norsolorinic acid anthrone + O2 = norsolorinic acid + H2O
Class: Oxidoreductases > Acting on single donors with incorporation of molecular oxygen (oxygenases) > With incorporation of one atom of oxygen (internal monooxygenases or internal mixed-function oxidases)
Synonyms: anthrone oxidase, HypC, norsolorinate anthrone oxidase
BRENDA pathways: aflatoxin biosynthesis
MetaCyc pathways: (1'S,5'S)-averufin biosynthesis

Ehrlich, K.C.; Li, P.; Scharfenstein, L.; Chang, P.K. HypC, the anthrone oxidase involved in aflatoxin biosynthesis (2010), Appl. Environ. Microbiol., 76, 3374-3377.
Organisms: Aspergillus parasiticus, Aspergillus parasiticus BN009E
Substrates and products: norsolorinic acid anthrone + O2 -> norsolorinic acid + H2O [Aspergillus parasiticus, Aspergillus parasiticus BN009E]
Function: metabolism (the enzyme is involved in anatoxin biosynthesis) [Aspergillus parasiticus]
Cloning: expressed in Escherichia coli BL21(DE3)pLysS cells [Aspergillus parasiticus]
Purification: Ni-NTA agarose column chromatography [Aspergillus parasiticus]
Names used: anthrone oxidase [Aspergillus parasiticus]; HypC [Aspergillus parasiticus]; norsolorinate anthrone oxidase [Aspergillus parasiticus]